Regulator: HOXB5 (homeobox B5)
Species: Homo sapiens
Database: CollecTRI2
Regulator class: DNA-binding transcription factor
Content: signed links from curated resources and from text mining of abstracts (ExTRI2); counts in brackets are statements of an increase or a decrease

Activated targets (26):
- ANGPT2 (angiopoietin 2): ExTRI2 (3 up, 0 down); PMID 19403561, 35949323
- BCL2 (BCL2 apoptosis regulator): ExTRI2 (2 up, 0 down); PMID 32037602
- CARD9 (caspase recruitment domain family member 9): ExTRI2; PMID 36443670
- CCL2 (C-C motif chemokine ligand 2): ExTRI2 (2 up, 0 down); PMID 24189625
- CCND1 (cyclin D1): ExTRI2 (2 up, 0 down); PMID 26467157, 28337958
- CTNNB1 (catenin beta 1): ExTRI2 (4 up, 0 down); PMID 26467157, 28337958, 30931988
- CXCL1 (C-X-C motif chemokine ligand 1): ExTRI2 (2 up, 0 down); PMID 33897880
- CXCR4 (C-X-C motif chemokine receptor 4): ExTRI2 (2 up, 0 down); PMID 33456563
- EGFR (epidermal growth factor receptor): ExTRI2 (4 up, 0 down); PMID 31864826, 30115380, 35847904, 25999793
- FGF10 (fibroblast growth factor 10): ExTRI2; PMID 17127343
- FGFR4 (fibroblast growth factor receptor 4): ExTRI2 (2 up, 0 down); PMID 33897880
- HOXB8 (homeobox B8): ExTRI2; PMID 12514132
- IL6 (interleukin 6): ExTRI2 (2 up, 0 down); PMID 33858489, 24189625
- ITGB3 (integrin subunit beta 3): ExTRI2 (2 up, 0 down); PMID 33456563
- KDR (kinase insert domain receptor): ExTRI2, GOA (3 up, 0 down); PMID 12897140, 25073509, 19403561
- MAPK1 (mitogen-activated protein kinase 1): ExTRI2; PMID 32037602
- MMP13 (matrix metallopeptidase 13): ExTRI2 (2 up, 0 down); PMID 30018711
- MMP3 (matrix metallopeptidase 3): ExTRI2 (2 up, 0 down); PMID 30018711
- MYC (MYC proto-oncogene, bHLH transcription factor): ExTRI2 (2 up, 0 down); PMID 26467157, 28337958
- P4HB (prolyl 4-hydroxylase subunit beta): ExTRI2; PMID 33841441
- RET (ret proto-oncogene): ExTRI2 (13 up, 1 down); PMID 34440097, 21677782, 24794774, 25703667, 25999793, 18395091
- SLC12A3 (solute carrier family 12 member 3): ExTRI2; PMID 24141719
- SOX9 (SRY-box transcription factor 9): ExTRI2 (4 up, 0 down); PMID 24141719, 25703667
- TNC (tenascin C): ExTRI2, GEREDB; PMID 17127343
- TWIST1 (twist family bHLH transcription factor 1): ExTRI2; PMID 31876226
- ZEB1 (zinc finger E-box binding homeobox 1): ExTRI2; PMID 31876226

Repressed targets (4):
- BAX (BCL2 associated X, apoptosis regulator): ExTRI2 (0 up, 2 down); PMID 32037602
- BCL2L11 (BCL2 like 11): ExTRI2; PMID 37371852
- MDM2 (MDM2 proto-oncogene): ExTRI2 (1 up, 2 down); PMID 32037602
- SHH (sonic hedgehog signaling molecule): ExTRI2; PMID 24218595

Targets with no sign in the literature, given a positive sign by the database's default rules (6):
- HOXA7 (homeobox A7): ExTRI2; PMID 34421991
- ERBB2 (erb-b2 receptor tyrosine kinase 2): ExTRI2; PMID 25999793
- SRSF1 (serine and arginine rich splicing factor 1): ExTRI2; PMID 33858489
- SERPINB6 (serpin family B member 6): ExTRI2; PMID 9174240
- ESR1 (estrogen receptor 1): ExTRI2; PMID 25999793
- FOXD3 (forkhead box D3): ExTRI2; PMID 25220476, 25703667
